Candidate Homo sapiens genes, from OCR of the figure and alias matching: HLA-DRB1, STIM1, STIM2

Caption: Quantification of thalamocortical dynamics using natural and artificial paired-pulse paradigm. A: schematic of the feedforward lemniscal circuit of the rat whisker pathway from the whisker pad to the brain stem principal nucleus (PrV) of the trigeminal complex, the ventral posteromedial (VPm) nucleus of the thalamus, and ultimately primary somatosensory cortex (S1). The optrode was positioned in the VPm for optical and electrical stimulation. VSDI, voltage-sensitive dye imaging. B: the paired-pulse paradigm consists of 2 temporally spaced stimuli administered at the whisker (sensory stimulus) or directly to the thalamus (electrical and optical stimulation). C: VSDI of the barrel cortex recorded the cortical activation (top). The activity within a barrel/region of interest is averaged together to quantify the temporal response to a stimulus (black traces). Trial-averaged examples of the cortical response are depicted in response to pairs of whisker (1,200°/s), electrical (40 μA), optical (90 mW/mm2), and electrical in the presence of optical depolarization (60 μA) stimuli.
Paper: Thalamic state control of cortical paired-pulse dynamics. Clarissa J. Whitmire, et al. J Neurophysiol. 2017 Jan 1;117(1):163-177. PMC5209547, F1
Pathway figure: Quantification of thalamocortical dynamics using natural and artificial paired-pulse paradigm
